Pathway: L-isoleucine biosynthesis
Organism: Stenotrophomonas maltophilia (strain R551-3)

Class: Amino-acid biosynthesis

Sub-pathway: L-isoleucine from 2-oxobutanoate
Step 3 of 4: Dihydroxy-acid dehydratase, gene ilvD (Smal_3851), UniProt B4SMU1, EC 4.2.1.9
  (2R)-2,3-dihydroxy-3-methylbutanoate => 3-methyl-2-oxobutanoate + H2O [RHEA:24809]
  (2R,3R)-2,3-dihydroxy-3-methylpentanoate => (S)-3-methyl-2-oxopentanoate + H2O [RHEA:27694]
  Cofactors: [2Fe-2S] cluster, Mg(2+)
  Function: Functions in the biosynthesis of branched-chain amino acids. Catalyzes the dehydration of (2R,3R)-2,3-dihydroxy-3-methylpentanoate (2,3-dihydroxy-3-methylvalerate) into 2-oxo-3-methylpentanoate (2-oxo-3-methylvalerate) and of (2R)-2,3-dihydroxy-3-methylbutanoate (2,3-dihydroxyisovalerate) into 2-oxo-3-methylbutanoate (2-oxoisovalerate), the penultimate precursor to L-isoleucine and L-valine, respectively.
  Evidence for the pathway: by sequence model
